SIRT1: innate immunity interactions
Curated in InnateDB. Organism: Homo sapiens.

- ATG7 physically interacts with SIRT1 (physical interaction; SIRT1 as enzyme, ATG7 as enzyme target). anti bait coimmunoprecipitation, PMID 18296641; deacetylase assay, PMID 18296641
- Complex of 3 interactors (physical association; TNF dna). chromatin immunoprecipitation assay, monocyte, peripheral blood, PMID 21245135
- Complex of 3 interactors (physical association; TNF dna). chromatin immunoprecipitation assay, peripheral blood, PMID 21245135
- ELAVL1 interacts with SIRT1 (transcriptional regulation; SIRT1 rna). coimmunoprecipitation, epithelial cell, cervical cancer cell line, PMID 17317627; affinity chromatography technology, epithelial cell, cervical cancer cell line, PMID 17317627
- FOS interacts with SIRT1 (physical association; FOS dna). affinity chromatography technology, PMID 20042607
- HES1 interacts with SIRT1 (physical association). anti tag coimmunoprecipitation, epithelial cell, embryonic kidney cell line, PMID 12535671; affinity chromatography technology, PMID 12535671
- RELA interacts with SIRT1 (physical association). affinity chromatography technology, PMID 17041012; anti bait coimmunoprecipitation, duct epithelial cell, cholangiocarcinoma cell line, PMID 25217963
- RELB interacts with SIRT1 (physical association). anti bait coimmunoprecipitation, monocyte, peripheral blood, PMID 21245135
- RELB interacts with SIRT1 (transcriptional regulation). chromatin immunoprecipitation assay, monocyte, peripheral blood, PMID 21245135
- SIRT1 interacts with HES2 (physical association). anti tag coimmunoprecipitation, epithelial cell, embryonic kidney cell line, PMID 12535671
- SIRT1 interacts with JUN (physical association). affinity chromatography technology, PMID 20042607; affinity chromatography technology, PMID 18823944; affinity chromatography technology, PMID 23382074
- SIRT1 interacts with KAT8 (physical association). pull down, epithelial cell, embryonic kidney cell line, PMID 21502975; affinity chromatography technology, PMID 22586264; affinity chromatography technology, PMID 21502975
- SIRT1 interacts with MMP9 (physical association; MMP9 dna). chromatin immunoprecipitation assay, duct epithelial cell, cholangiocarcinoma cell line, PMID 25217963
- SIRT1 interacts with TNF (transcriptional regulation; TNF dna). chromatin immunoprecipitation assay, monocyte, peripheral blood, PMID 21245135
- SIRT1 interacts with TP73 (physical association). anti bait coimmunoprecipitation, epithelial cell, embryonic kidney cell line, PMID 16998810
- SIRT1 physically interacts with HES1 (physical interaction). pull down, PMID 12535671
- SIRT1 physically interacts with HES2 (physical interaction). pull down, PMID 12535671
- ZBTB38 interacts with SIRT1 (physical association). anti bait coimmunoprecipitation, epithelial cell, embryonic kidney cell line, PMID 26186194